pyrimidine deoxyribonucleotides dephosphorylation

Source: MetaCyc pathway diagram

Identifier: PWY-7206

Processes:
1. 5-hydroxy-CTP + H2O => 5-hydroxy-CMP + H+ + diphosphate
   catalysed by: NudG
2. dCTP + H2O => dCMP + diphosphate + H+
   catalysed by: dCTP diphosphatase 1; NudI
3. H2O + dUTP => diphosphate + H+ + dUMP
   catalysed by: mitochondrial deoxyuridine 5'-triphosphate nucleotidohydrolase; NudI; AT3G46940; Dut (needs or is activated by Mg2+) (inhibited by dUMP, 2'-deoxyuridine 5'-α,β-imido-diphosphate); Dut (needs or is activated by Zn2+) (inhibited by EDTA, o-phenanthroline, EGTA)
